Compound: D-Xylulose
KEGG compound C00310
Also called: D-threo-Pentulose; D-Lyxulose

[Properties]
  Formula: C5H10O5
  Exact mass: 150.0528
  Mol weight: 150.13

[Reactions]
  D-Xylose <=> D-Xylulose (R01432, EC 5.3.1.5)
  ATP + D-Xylulose <=> ADP + D-Xylulose 5-phosphate (R01639, EC 2.7.1.17)
  Xylitol + NAD+ <=> D-Xylulose + NADH + H+ (R01896, EC 1.1.1.14, 1.1.1.9)
  D-Xylulose <=> D-Lyxose (R01898, EC 5.3.1.15)
  D-Arabitol + NAD+ <=> D-Xylulose + NADH + H+ (R05604, EC 1.1.1.11)
  D-Arabitol + NADP+ <=> D-Xylulose + NADPH + H+ (R07143, EC 1.1.1.287)

[Pathways]
  Pentose and glucuronate interconversions (map00040)
  Metabolic pathways (map01100)

[Modules]
  Glucuronate pathway (uronate pathway) (M00014)

[Classification]
  Compounds with biological roles > Carbohydrates > Monosaccharides > Ketoses

[Cross-references]
  CAS: 551-84-8
  PubChem: 3604
  KNApSAcK: C00019684
  PDB-CCD: XLF[PDBj]
  NIKKAJI: J14.195J
